Organism: Prochlorococcus marinus (strain SARG / CCMP1375 / SS120)

Sub-pathway: isopentenyl diphosphate from 1-deoxy-D-xylulose 5-phosphate
Step 1 of 6: 1-deoxy-D-xylulose 5-phosphate reductoisomerase, gene dxr (Pro_1236), UniProt Q7VB62, EC 1.1.1.267
  1-deoxy-D-xylulose 5-phosphate + NADPH + H(+) => 2-C-methyl-D-erythritol 4-phosphate + NADP(+) [RHEA:13717]
  Cofactors: Mg(2+), Mn(2+)
  Function: Catalyzes the NADPH-dependent rearrangement and reduction of 1-deoxy-D-xylulose-5-phosphate (DXP) to 2-C-methyl-D-erythritol 4-phosphate (MEP).
  Evidence for the pathway: by sequence model
Step 2 of 6: 2-C-methyl-D-erythritol 4-phosphate cytidylyltransferase, gene ispD (Pro_0453), UniProt Q7VDC7, EC 2.7.7.60
  2-C-methyl-D-erythritol 4-phosphate + CTP + H(+) = 4-CDP-2-C-methyl-D-erythritol + diphosphate [RHEA:13429]
  Evidence for the pathway: by sequence model
Step 3 of 6: 4-diphosphocytidyl-2-C-methyl-D-erythritol kinase, gene ispE (Pro_0764), UniProt Q7VCH6, EC 2.7.1.148
  4-CDP-2-C-methyl-D-erythritol + ATP = 4-CDP-2-C-methyl-D-erythritol 2-phosphate + ADP + H(+) [RHEA:18437]
  Evidence for the pathway: by sequence model
Step 5 of 6: 4-hydroxy-3-methylbut-2-en-1-yl diphosphate synthase (ferredoxin), gene ispG (Pro_1015), UniProt Q7VBS7, EC 1.17.7.1
  (2E)-4-hydroxy-3-methylbut-2-enyl diphosphate + 2 oxidized [2Fe-2S]-[ferredoxin] + H2O = 2-C-methyl-D-erythritol 2,4-cyclic diphosphate + 2 reduced [2Fe-2S]-[ferredoxin] + H(+) [RHEA:26119]
  Cofactors: [4Fe-4S] cluster
  Evidence for the pathway: by sequence model
Step 6 of 6: 4-hydroxy-3-methylbut-2-enyl diphosphate reductase, gene ispH (Pro_0296), UniProt Q7VDS2, EC 1.17.7.4
  isopentenyl diphosphate + 2 oxidized [2Fe-2S]-[ferredoxin] + H2O = (2E)-4-hydroxy-3-methylbut-2-enyl diphosphate + 2 reduced [2Fe-2S]-[ferredoxin] + 2 H(+) [RHEA:24488]
  dimethylallyl diphosphate + 2 oxidized [2Fe-2S]-[ferredoxin] + H2O = (2E)-4-hydroxy-3-methylbut-2-enyl diphosphate + 2 reduced [2Fe-2S]-[ferredoxin] + 2 H(+) [RHEA:24825]
  Cofactors: [4Fe-4S] cluster
  Evidence for the pathway: by sequence model

Pathway: isopentenyl diphosphate biosynthesis via DXP pathway (isoprenoid biosynthesis) in Prochlorococcus marinus (strain SARG / CCMP1375 / SS120).
